MNXR193619: reaction in the MetaNetX namespace

Reaction: UDP + beta-D-Man-(1->2)-alpha-D-Man-(1->2)-alpha-D-Man-(1->2)-[alpha-D-Glu-(1->3)]-beta-D-Man-(1->3)-alpha-D-GlcNAc-PP-undecaprenol + H(+) = beta-D-Man-(1->2)-alpha-D-Man-(1->2)-alpha-D-Man-(1->2)-beta-D-Man-(1->3)-GlcNAc-PP-undecaprenol + UDP-alpha-D-glucose
Mass and charge balanced.
Compounds:
- UDP (MNXM1102128; chebi:58223), C9H11N2O12P2, charge -3, SMILES O=C1C=CN([C@@H]2O[C@H](COP(=O)([O-])OP(=O)([O-])[O-])[C@@H](O)[C@H]2O)C(=O)N1
- beta-D-Man-(1->2)-alpha-D-Man-(1->2)-alpha-D-Man-(1->2)-[alpha-D-Glu-(1->3)]-beta-D-Man-(1->3)-alpha-D-GlcNAc-PP-undecaprenol (MNXM1132692; metacycM:CPD-24027), C93H153NO37P2, charge -2, SMILES CC(=O)N[C@H]1[C@@H](OP(=O)([O-])OP(=O)([O-])OC/C=C(/C)CC/C=C(/C)CC/C=C(/C)CC/C=C(/C)CC/C=C(/C)CC/C=C(/C)CC/C=C(/C)CC/C=C(/C)CC/C=C(\C)CC/C=C(\C)CCC=C(C)C)O[C@H](CO)[C@@H](O)[C@@H]1O[C@@H]1O[C@H](CO)[C@@H](O)[C@H](O[C@H]2O[C@H](CO)[C@@H](O)[C@H](O)[C@H]2O)[C@@H]1O[C@H]1O[C@H](CO)[C@@H](O)[C@H](O)[C@@H]1O[C@H]1O[C@H](CO)[C@@H](O)[C@H](O)[C@@H]1O[C@@H]1O[C@H](CO)[C@@H](O)[C@H](O)[C@@H]1O
- H(+) (MNXM1; mnx:PROTON), H, charge 1, SMILES [H+]
- beta-D-Man-(1->2)-alpha-D-Man-(1->2)-alpha-D-Man-(1->2)-beta-D-Man-(1->3)-GlcNAc-PP-undecaprenol (MNXM1132504; metacycM:CPD-23761), C87H143NO32P2, charge -2, SMILES CC(=O)N[C@H]1[C@@H](OP(=O)([O-])OP(=O)([O-])OC/C=C(/C)CC/C=C(/C)CC/C=C(/C)CC/C=C(/C)CC/C=C(/C)CC/C=C(/C)CC/C=C(/C)CC/C=C(/C)CC/C=C(\C)CC/C=C(\C)CCC=C(C)C)O[C@H](CO)[C@@H](O)[C@@H]1O[C@@H]1O[C@H](CO)[C@@H](O)[C@H](O)[C@@H]1O[C@H]1O[C@H](CO)[C@@H](O)[C@H](O)[C@@H]1O[C@H]1O[C@H](CO)[C@@H](O)[C@H](O)[C@@H]1O[C@@H]1O[C@H](CO)[C@@H](O)[C@H](O)[C@@H]1O
- UDP-alpha-D-glucose (MNXM1364019; chebi:58885), C15H22N2O17P2, charge -2, SMILES O=C1C=CN([C@@H]2O[C@H](COP(=O)([O-])OP(=O)([O-])O[C@H]3O[C@H](CO)[C@@H](O)[C@H](O)[C@H]3O)[C@@H](O)[C@H]2O)C(=O)N1
EC numbers: 2.4.1

The same reaction in each source database:
- MetaCyc RXN-22046: UDP-alpha-D-glucose + beta-D-Man-(1->2)-alpha-D-Man-(1->2)-alpha-D-Man-(1->2)-beta-D-Man-(1->3)-GlcNAc-PP-undecaprenol => beta-D-Man-(1->2)-alpha-D-Man-(1->2)-alpha-D-Man-(1->2)-[alpha-D-Glu-(1->3)]-beta-D-Man-(1->3)-alpha-D-GlcNAc-PP-undecaprenol + UDP + H+
